Complex: atg-5-atg-12-atg-16.1-atg-16.2 complex
Organism: Caenorhabditis elegans
Complex Portal accession: CPX-3863

Essential for autophagy during nutrient deprivation, a catabolic process that sequesters undesired cellular material into autophagosomes for delivery to lysosomes for degradation. May promote autophagosome formation. Functions as an E3-like enzyme in the lgg-1 (Q09490) conjugation system. The atg-5-atg-12-atg-16.1 (CPX-3865), atg-5-atg-12-atg-16.2 (CPX-3866) and atg-5-atg-12-atg-16.1-atg-16.2 (CPX-3863) complexes target the autophagic membrane via the atg-5-atg-16.1 and/or atg-5-atg-16.2 complex moieties and then recruits an atg-3:lgg-1 thioester intermediate via the interaction between atg-3 (Q9N369) and atg-12/lgg-3 (Q10931). The ATG12-ATG5 complex (CPX-3864) conjugate facilitates the transfer reaction of lgg-1 from atg-3 to phosphatidylethanolamine (PE) through a reorganization of the catalytic centre of the E2-like enzyme atg-3. The C-terminal glycine of lgg-1 is then conjugated to the amine moiety of PE. The roles of atg-16.1 (Q19124) and atg-16.2 (Q09406), which have no E3-like activity appears to be to target the ATG12-ATG5 conjugate to the autophagic membranes. lgg-1-PE/ATG12-ATG5 complexes form homogeneous oligomers, comprising two to four subunits. Atg-16.1 and/or atg-16.2 may then act to reorganize lgg-1-PE/ATG12-ATG5 oligomers to form a continuous, flat protein layer with meshwork-like architecture on membranes.

Gene Ontology: autophagy (GO:0006914); cytoplasm (GO:0005737); macroautophagy (GO:0016236); autophagosome assembly (GO:0000045); phagophore assembly site membrane (GO:0034045); Atg12-Atg5-Atg16 complex (GO:0034274)

Components:
1. atg-16.2 (Autophagic-related protein 16.2, UniProt Q09406)
2. lgg-3 (Ubiquitin-like protein atg-12, UniProt Q10931)
3. atg-16.1 (Autophagic-related protein 16.1, UniProt Q19124)
4. atg-5 (Autophagy-related protein 5, UniProt Q3V5I7)

Evidence: biological system reconstruction evidence based on inference from background scientific knowledge used in manual assertion (ECO:0005547)
References: PMID 24185444